MNXR202137: reaction in the MetaNetX namespace

Reaction: O-acetyl-L-homoserine + 3-methyl-2-oxobutanoate = (6S)-6-amino-3,3-dimethyl-2-oxoheptanedioate + H(+) + acetate
Mass and charge balanced.
Compounds:
- O-acetyl-L-homoserine (MNXM1371312; chebi:57716), C6H11NO4, charge 0, SMILES CC(=O)OCC[C@H]([NH3+])C(=O)[O-]
- 3-methyl-2-oxobutanoate (MNXM732866; chebi:11851), C5H7O3, charge -1, SMILES CC(C)C(=O)C(=O)[O-]
- (6S)-6-amino-3,3-dimethyl-2-oxoheptanedioate (MNXM1378088; chebi:193109), C9H14NO5, charge -1, SMILES CC(C)(CC[C@H]([NH3+])C(=O)[O-])C(=O)C(=O)[O-]
- H(+) (MNXM1; mnx:PROTON), H, charge 1, SMILES [H+]
- acetate (MNXM26; chebi:30089), C2H3O2, charge -1, SMILES CC(=O)[O-]

The same reaction in each source database:
- Rhea 74631: O-acetyl-L-homoserine + 3-methyl-2-oxobutanoate = (6S)-6-amino-3,3-dimethyl-2-oxoheptanedioate + acetate + H(+)
